Participants:
- dopamine [dopaminium(1+)]: CHEBI:59905; formula C8H12NO2, charge 1; SMILES [NH3+]CCc1ccc(O)c(O)c1
- O2 [dioxygen]: CHEBI:15379; formula O2, charge 0; SMILES O=O
- H2O [water]: CHEBI:15377; formula H2O, charge 0; SMILES O
- 3,4-dihydroxyphenylacetaldehyde: CHEBI:27978; formula C8H8O3, charge 0; SMILES O=CCc1ccc(O)c(O)c1
- H2O2 [hydrogen peroxide]: CHEBI:16240; formula H2O2, charge 0; SMILES OO
- NH4(+) [ammonium]: CHEBI:28938; formula H4N, charge 1; SMILES [NH4+]
Reaction SMILES (left to right): [NH3+]CCC1=CC=C(O)C(O)=C1.O=O.[H]O[H]>>[H]C(=O)CC1=CC=C(O)C(O)=C1.[H]OO[H].[H][N+]([H])([H])[H]
Status: approved, chemically balanced.

Enzymes curated in Swiss-Prot (18 proteins, 11 organisms):
- Danio rerio (Zebrafish) (Brachydanio rerio): mao, Amine oxidase [flavin-containing] (Q6NSN2; experimental; PMID:16917825)
- Homo sapiens (Human): MAOA, Amine oxidase [flavin-containing] A (P21397; experimental; PMID:20493079); MAOB, Amine oxidase [flavin-containing] B (P27338; experimental; PMID:20493079)
- Rattus norvegicus (Rat): Maob, Amine oxidase [flavin-containing] B (P19643; experimental; PMID:20493079); Maoa, Amine oxidase [flavin-containing] A (P21396; experimental; PMID:20493079)
- Bos taurus (Bovine): MAOA, Amine oxidase [flavin-containing] A (P21398; by similarity); MAOB, Amine oxidase [flavin-containing] B (P56560; by similarity)
- Canis lupus familiaris (Dog) (Canis familiaris): MAOA, Amine oxidase [flavin-containing] A (P58027; by similarity); MAOB, Amine oxidase [flavin-containing] B (Q7YRB7; by similarity)
- Cavia porcellus (Guinea pig): MAOB, Amine oxidase [flavin-containing] B (P58028; by similarity)
- Equus caballus (Horse): MAOA, Amine oxidase [flavin-containing] A (Q5NU32; by similarity)
- Mus musculus (Mouse): Maoa, Amine oxidase [flavin-containing] A (Q64133; by similarity); Maob, Amine oxidase [flavin-containing] B (Q8BW75; by similarity)
- Ovis aries (Sheep): MAOA, Amine oxidase [flavin-containing] A (O18851; by similarity)
- Pongo abelii (Sumatran orangutan) (Pongo pygmaeus abelii): MAOA, Amine oxidase [flavin-containing] A (Q5RE60; by similarity); MAOB, Amine oxidase [flavin-containing] B (Q5RE98; by similarity)
- Sus scrofa (Pig): MAOB, Amine oxidase [flavin-containing] B (Q6PLK3; by similarity); MAOA, Amine oxidase [flavin-containing] A (Q6Q2J0; by similarity)

Literature: PMID:11729263, PMID:29637260, PMID:20493079

These participants make up RHEA:27946: dopamine + O2 + H2O = 3,4-dihydroxyphenylacetaldehyde + H2O2 + NH4(+)
Gene Ontology function: GO:0008131 primary methylamine oxidase activity
Cross-references: MetaCyc RXN6666-4; KEGG R04300
Specific form of: a primary methyl amine + O2 + H2O = an aldehyde + H2O2 + NH4(+) (RHEA:16153)
